Fancb, Fancl mouse PMID:35596251
Organism: Mus musculus
Type: Gene Ontology causal activity model

Activities in causal order:
1. activity of Fancb [PMID 35596251]
   is causally upstream of or within female gonad development [PMID 35596251]

2. activity of Fancb [PMID 35596251]
   is causally upstream of or within step 3 (cell differentiation) [PMID 35596251]

3. cell differentiation
   occurs in: primordial germ cell [PMID 35596251]

4. activity of Fancb [PMID 35596251]
   is causally upstream of or within oocyte development [PMID 35596251]

5. activity of Fancb [PMID 35596251]
   is causally upstream of or within initiation of primordial ovarian follicle growth [PMID 35596251]

6. activity of Fancl [PMID 35596251]
   is causally upstream of or within single fertilization [PMID 35596251]

Gene products: Fancb, Fancl